Pex13, peroxisomal biogenesis factor 13 (Rattus norvegicus)

Lipid-related gene in the LIPID MAPS Proteome Database (LMP013265). Gene ID 305581. UniProt D4A2Y9.

Alternate names: peroxisome biogenesis factor 13; peroxisomal membrane protein PEX13;
Map Location: 14q22
KEGG pathways: Peroxisome
GO process: cerebral cortex cell migration (IEA); fatty acid alpha-oxidation (IEA); locomotory behavior (IEA); microtubule-based peroxisome localization (IEA); neuron migration (IEA); protein import into peroxisome matrix, docking (IEA); suckling behavior (IEA)
GO component: integral component of peroxisomal membrane (IEA); peroxisomal membrane (IDA); peroxisome (IDA)
Domains: Peroxin 13, N-terminal; SH3_domain